# 1-alkyl-2-acetylglycerol O-acyltransferase
EC 2.3.1.125
Class: Transferases > Acyltransferases > Transferring groups other than aminoacyl groups
Systematic name: acyl-CoA:1-O-alkyl-2-acetyl-sn-glycerol O-acyltransferase
Also called: 1-hexadecyl-2-acetylglycerol acyltransferase

## Reaction
  acyl-CoA + 1-O-alkyl-2-acetyl-sn-glycerol = CoA + 1-O-alkyl-2-acetyl-3-acyl-sn-glycerol

## Reactions in KEGG
  Acyl-CoA + 1-Alkyl-2-acetyl-sn-glycerol <=> CoA + 1-O-Alkyl-2-acetyl-3-acyl-sn-glycerol (R04363)

## Substrates
  acyl-CoA; 1-O-alkyl-2-acetyl-sn-glycerol

## Products
  CoA; 1-O-alkyl-2-acetyl-3-acyl-sn-glycerol

## Pathways
  Ether lipid metabolism (map00565)

## Comment
  A number of acyl-CoAs can act as acyl donor; maximum activity is obtained with linoleoyl-CoA. Not identical with EC 2.3.1.20 diacylglycerol O-acyltransferase.

## History
  EC 2.3.1.125 created 1990

## References
  Kawasaki T and Snyder F. Synthesis of a novel acetylated neutral lipid related to platelet-activating factor by acyl-CoA:1-O-alkyl-2-acetyl-sn-glycerol acyltransferase in HL-60 cells. J Biol Chem 263:2593-6 (1988) PMID:3422635
